Increased, Intracellular Calcium overload leads to Loss of drebrin
Key event relationship 3091, AOP-Wiki
Upstream event: Increased, Intracellular Calcium overload
Downstream event: Loss of drebrin

Taxa (evidence): human, rat (high), mouse (high)
Life stages: Fetal (high)
Sex: Male (high), Female (high)

Part of:
- Binding of chemicals to ionotropic glutamate receptors leads to impairment of learning and memory via loss of drebrin from dendritic spines of neurons (AOP 475)

Description:
Calcium modulates drebrin protein stability in neuronal cultures in ways that depend on both concentration and stimulus. NMDA receptor overactivation elevates intracellular calcium leads to loss of drebrin from dendritic spines of cultured coltcal neurons, hippocampal neurons and in vivo animal study.
Glutamate stimulation induced disappearance of drebrin immunostaining from dendritic spines but led to appearance of drebrin immunostaining in dendritic shafts and somata. The glutamate-induced shift of drebrin immunostaining was blocked by an NMDA receptor antagonist (Sekino, et al. 2006). Loss of drebrin from dendritic spines induced by hight-potasium stimulation or glutamate aplication was inhibited by EGTA and AP5 (Mizui, et al. 2014). Long term potentiation stimulation induces Ca2+ entry through N-methyl-d-aspartate (NMDA) receptors, which causes drebrin exodus from dendritic spines (Koganezawa , et al 2017). Under NMDA-induced excitotoxic conditions with 1 mM CaCl₂, Chimura et al. (2015) report that drebrin A undergoes calpain-dependent degradation, with Western blotting and immunocytochemistry revealing the emergence of approximately 40 kDa fragments—a change prevented by calpain inhibitor-I.

Evidence collection:
PubMed

Weight of evidence:
Biochemical analyses using purified drebrin and calpain revealed that calpain degraded drebrin directly in vitro　（Chimura, et al. 2015）

Known modulating factors:
Modulating Factor (MF) | MF Specification | Effect(s) on the KER | Reference(s)
calpain | high | increase | Chimura, et al. 2015

Quantitative understanding:
Protein quantification methods: Western blotting using specific antibodies (C-term and DAS2).
Under NMDA-induced excitotoxic conditions with 1 mM CaCl₂, Chimura et al. (2015) report that drebrin A undergoes calpain-dependent degradation, with Western blotting and immunocytochemistry revealing the emergence of approximately 40 kDa fragments—a change prevented by calpain inhibitor-I.

References:
Appearance order
Sekino Y, Tanaka S, Hanamura K, Yamazaki H, Sasagawa Y, Xue Y, Hayashi K, Shirao T. Activation of N-methyl-D-aspartate receptor induces a shift of drebrin distribution: disappearance from dendritic spines and appearance in dendritic shafts. Mol Cell Neurosci. 2006 Mar;31(3):493-504. doi: 10.1016/j.mcn.2005.11.003. Epub 2005 Dec 20. PMID: 16368245.
Mizui T, Sekino Y, Yamazaki H, Ishizuka Y, Takahashi H, Kojima N, Kojima M, Shirao T. Myosin II ATPase activity mediates the long-term potentiation-induced exodus of stable F-actin bound by drebrin A from dendritic spines. PLoS One. 2014 Jan 22;9(1):e85367. doi: 10.1371/journal.pone.0085367. PMID: 24465547; PMCID: PMC3899004.
Koganezawa N, Hanamura K, Sekino Y, Shirao T. The role of drebrin in dendritic spines. Mol Cell Neurosci. 2017 Oct;84:85-92. doi: 10.1016/j.mcn.2017.01.004. Epub 2017 Feb 1. PMID: 28161364.
Chimura T, Launey T, Yoshida N. Calpain-Mediated Degradation of Drebrin by Excitotoxicity In vitro and In vivo. PLoS One. 2015 Apr 23;10(4):e0125119. doi: 10.1371/journal.pone.0125119. PMID: 25905636; PMCID: PMC4408054.